Pathway: protoporphyrin-IX biosynthesis
Organism: Natronomonas pharaonis (strain ATCC 35678 / DSM 2160 / CIP 103997 / JCM 8858 / NBRC 14720 / NCIMB 2260 / Gabara) (Halobacterium pharaonis)

Class: Porphyrin-containing compound metabolism

Sub-pathway: 5-aminolevulinate from L-glutamyl-tRNA(Glu)
Step 1 of 2: Glutamyl-tRNA reductase, gene hemA (NP_4502A), UniProt Q3ING1, EC 1.2.1.70
  (S)-4-amino-5-oxopentanoate + tRNA(Glu) + NADP(+) = L-glutamyl-tRNA(Glu) + NADPH + H(+) [RHEA:12344]
  Evidence for the pathway: by sequence model
Step 2 of 2: Glutamate-1-semialdehyde 2,1-aminomutase, gene hemL (NP_1246A), UniProt Q3IT20, EC 5.4.3.8
  (S)-4-amino-5-oxopentanoate = 5-aminolevulinate [RHEA:14265]
  Cofactors: pyridoxal 5'-phosphate
  Location: Cytoplasm
  Evidence for the pathway: by sequence model
